octamethylcyclotetrasiloxane
Rattus norvegicus, Comparative Toxicogenomics Database, MeSH C024064

Octamethylcyclotetrasiloxane results in increased expression of protein:
- Cyp2b1, Cyp2b2, Cyp3a2, Cyp3a23-3a1 (PMID 15849718)

Interactions in context:
- octamethylcyclotetrasiloxane results in decreased expression of and results in increased activity of CYP1A1 protein (PMID 36100151)
- octamethylcyclotetrasiloxane results in decreased expression of and results in increased activity of CYP1A2 protein (PMID 36100151)
- octamethylcyclotetrasiloxane results in increased expression of and results in increased activity of CYP2B1 protein (PMID 36100151)
- octamethylcyclotetrasiloxane results in increased expression of and results in increased activity of CYP2B2 protein (PMID 36100151)
- octamethylcyclotetrasiloxane results in increased expression of and results in increased activity of CYP3A2 protein (PMID 36100151)
- octamethylcyclotetrasiloxane results in increased expression of and results in increased activity of CYP3A23-3A1 protein (PMID 36100151)
